A human gene variant entry

Variations:
  mutation S23P; ClinVar: 13758; dbSNP: rs104894272
  mutation C18R; ClinVar: 13756; dbSNP: rs104894271

Networks:
  CaSR-PTH signaling (nt06318)

Diseases:
  Hypoparathyroidism (H01862)

This variant is PTH mutation.
KEGG variant 5741v1, Homo sapiens
Type: Loss of function
Gene: PTH  parathyroid hormone

References:
  Arnold A et al. Mutation of the signal peptide-encoding region of the preproparathyroid hormone gene in familial isolated hypoparathyroidism. J Clin Invest 86:1084-7 (1990) PMID:2212001
  Sunthornthepvarakul T et al. A novel mutation of the signal peptide of the preproparathyroid hormone gene associated with autosomal recessive familial isolated hypoparathyroidism. J Clin Endocrinol Metab 84:3792-6 (1999) doi:10.1210/jcem.84.10.6070
